Reaction: Dihydroneopterin = glycolaldehyde + 2-amino-6-(hydroxymethyl)-7,8-dihydropteridin-4-ol
Not balanced or not checked.
Compounds:
- Dihydroneopterin (MNXM1371239; seedM:cpd02961), C9H13N5O4, charge 0, SMILES NC1=NC(=O)C2=C(NCC(C(=O)[C@H](O)CO)N2)N1
- glycolaldehyde (MNXM734590; chebi:17071), C2H4O2, charge 0, SMILES O=CCO
- 2-amino-6-(hydroxymethyl)-7,8-dihydropteridin-4-ol (MNXM8053; seedM:cpd16763)

The same reaction in each source database:
- ModelSEED: Dihydroneopterin = Glycolaldehyde + 2-amino-6-(hydroxymethyl)-7,8-dihydropteridin-4-ol

Names: Dihydroneopterin aldolase; FOL1_1

Source identifiers: ModelSEED rxn12952
MetaNetX MNXR142504
